MNXR132294: non-specific serine/threonine protein kinase

Reaction: Arg-Pro-Arg-Thr-Ala-Ser-Phe (MNXM167101) + ATP (MNXM3) = Arg-Pro-Arg-Thr-Ala-Ser-phosphate-Phe (MNXM167102) + ADP (MNXM40333)
Not balanced or not checked.
Compounds:
- Arg-Pro-Arg-Thr-Ala-Ser-Phe (MNXM167101; sabiorkM:29300)
- ATP (MNXM3; chebi:30616), C10H12N5O13P3, charge -4, SMILES NC1=NC=NC2=C1N=CN2[C@@H]1O[C@H](COP(=O)([O-])OP(=O)([O-])OP(=O)([O-])[O-])[C@@H](O)[C@H]1O
- Arg-Pro-Arg-Thr-Ala-Ser-phosphate-Phe (MNXM167102; sabiorkM:29299)
- ADP (MNXM40333; chebi:456216), C10H12N5O10P2, charge -3, SMILES NC1=NC=NC2=C1N=CN2[C@@H]1O[C@H](COP(=O)([O-])OP(=O)([O-])[O-])[C@@H](O)[C@H]1O
EC numbers: 2.7.11.1 (non-specific serine/threonine protein kinase)

The same reaction in each source database:
- SABIO-RK 13743: ATP + Arg-Pro-Arg-Thr-Ala-Ser-Phe = ADP + Arg-Pro-Arg-Thr-Ala-Ser-phosphate-Phe
